Relations of Homo sapiens TMX2P1 in Comparative Toxicogenomics Database, through Pathway Commons

TMX2P1 is affected by acrylamide [PMID 32763439].